Complex: bZIP transcription factor complex, ATF5-CEBPE
Organism: Homo sapiens
Complex Portal accession: CPX-6589
Assembly: Heterodimer

Transcription factor complex which binds to a specific DNA consensus sequence to regulate transcription. The DNA recognition sequence depends on the composition of the bZIP dimer with the complex either binding to the preferred region of one of the partners or to a novel bZIP cognate site.

Properties: Dimerization is mediated by the basic leucine-zipper (bZIP) 60-80 amino acid domain, consisting of a highly conserved DNA binding basic region and a more diversified leucine zipper dimerization region. The latter domain adopts an alpha helical structure where leucine, or leucine-like, side chains line up on the same side of the helix and interact with the alpha helix of the leucine zipper of the other family member to enable dimer formation. DNA binding specificity appears to be linked to low-affinity binding sites which guide transcription factors to their cognate target sites.

Gene Ontology: RNA polymerase II transcription regulatory region sequence-specific DNA binding (GO:0000977); RNA polymerase II transcription regulator complex (GO:0090575); nucleus (GO:0005634); DNA-binding transcription factor activity, RNA polymerase II-specific (GO:0000981); regulation of transcription by RNA polymerase II (GO:0006357)

Components:
CEBPE (CCAAT/enhancer-binding protein epsilon, UniProt Q15744), 1 copy
ATF5 (Cyclic AMP-dependent transcription factor ATF-5, UniProt Q9Y2D1), 1 copy

Evidence: physical interaction evidence used in manual assertion (ECO:0000353); intact:EBI-26588769
References: PMID 28186491, PMID 23661758